A compound

Properties
  Formula: C10H22N4
  Exact mass: 198.1844
  Mol weight: 198.31

The compound described above: Guanethidine
KEGG compound C07036

Comment
  Same as: D08030

Cross-references
  CAS: 55-65-2
  PubChem: 9248
  ChEBI: 5557
  NIKKAJI: J4.562D
